Curated chemical-gene interactions, Comparative Toxicogenomics Database
Organism: Rattus norvegicus

The compound results in decreased activity of protein:
- Casp8 (PMID 15276415)

Interactions in context:
- the compound inhibits the reaction [Cadmium results in increased cleavage of BID protein] (PMID 29891925)
- the compound inhibits the reaction [Zearalenone results in increased activity of BID protein] (PMID 30600648)
- the compound inhibits the reaction [Cadmium results in increased cleavage of CASP3 protein] (PMID 29891925)
- the compound inhibits the reaction [Doxorubicin results in increased activity of CASP3 protein] (PMID 15799720)
- the compound inhibits the reaction [Lipopolysaccharides results in increased cleavage of CASP3 protein] (PMID 39031462)
- the compound inhibits the reaction [Testosterone results in increased cleavage of CASP3 protein] (PMID 24658017)
- the compound inhibits the reaction [Zearalenone results in increased cleavage of CASP3 protein] (PMID 30600648)
- the compound inhibits the reaction [CASP8 protein results in increased susceptibility to Cacodylic Acid] (PMID 15276415)
- the compound inhibits the reaction [Doxorubicin results in increased activity of CASP8 protein] (PMID 15799720)
- the compound inhibits the reaction [TNF protein results in increased cleavage of and results in increased activity of CASP8 protein] (PMID 16263807)
- the compound inhibits the reaction [Cadmium results in increased cleavage of CASP9 protein] (PMID 29891925)
- the compound inhibits the reaction [Zearalenone results in increased cleavage of CASP9 protein] (PMID 30600648)
- the compound inhibits the reaction [TNF protein affects the localization of CYCS protein] (PMID 16263807)
- the compound inhibits the reaction [Lipopolysaccharides results in decreased expression of LAMP2 protein] (PMID 39031462)
- the compound inhibits the reaction [Cadmium results in increased cleavage of PARP1 protein] (PMID 29891925)
- the compound inhibits the reaction [manganese chloride results in increased cleavage of PARP1 protein] (PMID 21704098)
- the compound inhibits the reaction [Lipopolysaccharides results in increased expression of SQSTM1 protein] (PMID 39031462)

Effects on cell and tissue processes:
- the compound inhibits the reaction [Cadmium results in increased apoptotic process], in PC12 Cells (PMID 29891925)
- the compound inhibits the reaction [Cadmium results in increased apoptotic process], in Cerebral Cortex, Neurons, Cells, Cultured (PMID 29891925)
- the compound inhibits the reaction [manganese chloride results in increased apoptotic process], in Astrocytes, Cell Line, Tumor (PMID 21704098)
- the compound inhibits the reaction [TGFB1 protein results in increased apoptotic process], in Hepatocytes, Cells, Cultured (PMID 14514686)
- the compound inhibits the reaction [Zearalenone results in increased apoptotic process], in Sertoli Cells, Cells, Cultured (PMID 30600648)
- the compound inhibits the reaction [7-ketocholesterol results in increased cell death], in PC12 Cells (PMID 25845326)
- the compound inhibits the reaction [manganese chloride results in decreased cell population proliferation], in Astrocytes, Cell Line, Tumor (PMID 21704098)
- the compound inhibits the reaction [Lipopolysaccharides results in decreased cellular metabolic process], in Liver, Cell Line (PMID 39031462)
- the compound inhibits the reaction [Hydrogen Peroxide results in increased positive regulation of cell death], in PC12 Cells (PMID 16362428)
- the compound inhibits the reaction [Hydrogen Peroxide results in increased positive regulation of reactive oxygen species biosynthetic process], in PC12 Cells (PMID 16362428)
- the compound inhibits the reaction [Lipopolysaccharides results in increased protein lipidation involved in autophagosome assembly], in Liver, Cell Line (PMID 39031462)
- the compound inhibits the reaction [Cadmium affects regulation of mitochondrial membrane potential], in PC12 Cells, Mitochondria (PMID 29891925)
- the compound inhibits the reaction [Cadmium affects regulation of mitochondrial membrane potential], in Cerebral Cortex, Neurons, Cells, Cultured, Mitochondria (PMID 29891925)
- the compound inhibits the reaction [Zearalenone affects regulation of mitochondrial membrane potential], in Sertoli Cells, Cells, Cultured, Mitochondrial Membranes (PMID 30600648)
- the compound inhibits the reaction [Cadmium results in increased release of cytochrome c from mitochondria], in PC12 Cells, Mitochondria (PMID 29891925)
- the compound inhibits the reaction [Cadmium results in increased release of cytochrome c from mitochondria], in Cerebral Cortex, Neurons, Cells, Cultured, Mitochondria (PMID 29891925)
- the compound inhibits the reaction [Zearalenone results in increased release of cytochrome c from mitochondria], in Sertoli Cells, Cells, Cultured, Cytoplasm (PMID 30600648)

Compound: benzyloxycarbonyl-isoleucyl-glutamyl-threonyl-aspartic acid fluoromethyl ketone (MeSH C403753)
